Curated chemical-gene interactions, Comparative Toxicogenomics Database (part 1 of 3)
Organism: Homo sapiens

The compound results in decreased expression of protein:
- ACSL4, ALOX5, ATG5, ATG7, NCOA4 (PMID 38896176)
- GPX4 (PMID 36341865)

The compound results in increased expression of protein:
- AIFM2, FTH1, GPX4, PRDX6, SIGMAR1, SLC7A11 (PMID 38896176)

Interactions in context:
- the compound inhibits the reaction [HMOX1 protein results in decreased expression of ABCB1 protein] (PMID 38115220)
- the compound inhibits the reaction [HMOX1 protein results in decreased expression of ABCC1 protein] (PMID 38115220)
- the compound inhibits the reaction [darolutamide results in decreased expression of ACACA mRNA] (PMID 39309439)
- the compound inhibits the reaction [darolutamide results in decreased expression of ACLY mRNA] (PMID 39309439)
- the compound affects the reaction [Valproic Acid results in increased expression of ACSL4 protein] (PMID 39147356)
- the compound inhibits the reaction [1,3-dichloro-2-propanol results in increased expression of ACSL4 protein] (PMID 35870111)
- the compound inhibits the reaction [Firemaster BP-6 results in increased expression of ACSL4 protein] (PMID 39934342)
- the compound inhibits the reaction [ochratoxin A results in increased expression of ACSL4 protein] (PMID 38896176)
- the compound inhibits the reaction [[Polystyrenes results in increased abundance of Microplastics] which results in increased expression of ACSL4 mRNA] (PMID 39532264)
- the compound inhibits the reaction [ochratoxin A results in decreased expression of AIFM2 protein] (PMID 38896176)
- the compound inhibits the reaction [ochratoxin A results in increased expression of ALOX5 protein] (PMID 38896176)
- the compound inhibits the reaction [isobavachalcone results in increased expression of ASCL4 mRNA] (PMID 38581191)
- the compound inhibits the reaction [ochratoxin A results in increased expression of ATG5 protein] (PMID 38896176)
- the compound inhibits the reaction [ochratoxin A results in increased expression of ATG7 protein] (PMID 38896176)
- [the compound co-treated with sclareol] results in increased cleavage of CASP3 protein (PMID 37850667)
- the compound inhibits the reaction [shogaol results in increased expression of CDH1 protein] (PMID 36341865)
- the compound inhibits the reaction [[Polystyrenes results in increased abundance of Microplastics] which results in increased expression of CTGF mRNA] (PMID 39532264)
- the compound affects the reaction [CYP2E1 protein affects the susceptibility to Ethanol] (PMID 33017621)
- FXN protein affects the reaction [the compound affects the reaction [CYP2E1 protein affects the susceptibility to Ethanol]] (PMID 33017621)
- the compound inhibits the reaction [darolutamide results in decreased expression of FASN mRNA] (PMID 39309439)
- the compound inhibits the reaction [darolutamide results in decreased expression of FASN protein] (PMID 39309439)
- the compound inhibits the reaction [darolutamide results in decreased expression of FKBP5 mRNA] (PMID 39309439)
- the compound inhibits the reaction [[Polystyrenes results in increased abundance of Microplastics] which results in increased expression of FN1 protein] (PMID 39532264)
- the compound inhibits the reaction [Firemaster BP-6 results in decreased expression of FTH1 protein] (PMID 39934342)
- the compound inhibits the reaction [isobavachalcone results in decreased expression of FTH1 mRNA] (PMID 38581191)
- the compound inhibits the reaction [lipopolysaccharide, E coli O55-B5 results in decreased expression of FTH1 protein] (PMID 38454815)
- the compound inhibits the reaction [ochratoxin A results in decreased expression of FTH1 protein] (PMID 38896176)
- the compound inhibits the reaction [[sodium arsenite results in increased abundance of Arsenic] which results in increased expression of FTH1 protein] (PMID 37879473)
- the compound inhibits the reaction [Phosphorus analog results in increased expression of FTL protein] (PMID 38653377)
- the compound inhibits the reaction [[Polystyrenes results in increased abundance of Microplastics] which results in decreased expression of FTL protein] (PMID 39532264)
- the compound affects the reaction [Valproic Acid results in decreased expression of GPX4 protein] (PMID 39147356)
- [the compound co-treated with sclareol] results in decreased expression of GPX4 protein (PMID 37850667)
- the compound inhibits the reaction [1,3-dichloro-2-propanol results in decreased expression of GPX4 protein] (PMID 35870111)
- the compound inhibits the reaction [1-nitropyrene results in decreased expression of GPX4 protein] (PMID 37993079)
- the compound inhibits the reaction [[Antimony Potassium Tartrate results in increased abundance of Antimony] which results in decreased expression of GPX4 protein] (PMID 39954839)
- the compound inhibits the reaction [beta-lapachone results in decreased expression of GPX4 protein] (PMID 38218311)
- the compound inhibits the reaction [bisphenol A results in decreased expression of GPX4 protein] (PMID 38103660, 38326183)
- the compound inhibits the reaction [erastin results in decreased expression of GPX4 protein] (PMID 37648051)
- the compound inhibits the reaction [evodiamine results in decreased expression of GPX4 protein] (PMID 37611839)
- the compound inhibits the reaction [Firemaster BP-6 results in decreased expression of GPX4 protein] (PMID 39934342)
- the compound inhibits the reaction [isobavachalcone results in decreased expression of GPX4 mRNA] (PMID 38581191)
- the compound inhibits the reaction [lipopolysaccharide, E coli O55-B5 results in decreased expression of GPX4 protein] (PMID 38454815)
- the compound inhibits the reaction [Nanotubes, Carbon results in decreased expression of GPX4 protein] (PMID 39033796)
- the compound inhibits the reaction [ochratoxin A results in decreased expression of GPX4 protein] (PMID 38896176)
- the compound inhibits the reaction [Phosphorus analog results in decreased expression of GPX4 protein] (PMID 38653377)
- the compound inhibits the reaction [[Polystyrenes results in increased abundance of Microplastics] which results in decreased expression of GPX4 mRNA] (PMID 39532264)
- the compound inhibits the reaction [[Polystyrenes results in increased abundance of Microplastics] which results in decreased expression of GPX4 protein] (PMID 39532264)
- the compound inhibits the reaction [shogaol results in decreased expression of GPX4 protein] (PMID 36341865)
- the compound inhibits the reaction [sodium arsenite results in decreased expression of GPX4 protein] (PMID 32593899, 39414034)
- the compound inhibits the reaction [[sodium arsenite results in increased abundance of Arsenic] which results in decreased expression of GPX4 protein] (PMID 37879473)
- the compound affects the reaction [7,8-Dihydro-7,8-dihydroxybenzo(a)pyrene 9,10-oxide affects the expression of HMOX1 protein] (PMID 36450496)
- the compound inhibits the reaction [HMOX1 protein results in increased susceptibility to Doxycycline] (PMID 38115220)
- the compound inhibits the reaction [lipopolysaccharide, E coli O55-B5 results in increased expression of HMOX1 protein] (PMID 38454815)
- the compound inhibits the reaction [[Polystyrenes results in increased abundance of Microplastics] which results in decreased expression of IL10 mRNA] (PMID 39532264)
- the compound inhibits the reaction [[Polystyrenes results in increased abundance of Microplastics] which results in decreased expression of IL13 mRNA] (PMID 39532264)
- the compound inhibits the reaction [[Polystyrenes results in increased abundance of Microplastics] which results in increased expression of IL1B mRNA] (PMID 39532264)
- the compound inhibits the reaction [sodium arsenite results in increased expression of IL1B protein] (PMID 32593899)
- the compound inhibits the reaction [[Polystyrenes results in increased abundance of Microplastics] which results in decreased expression of IL4 mRNA] (PMID 39532264)
- the compound inhibits the reaction [[Polystyrenes results in increased abundance of Microplastics] which results in decreased expression of IL6 mRNA] (PMID 39532264)
- the compound inhibits the reaction [sodium arsenite results in increased expression of IL6 protein] (PMID 32593899)
- the compound inhibits the reaction [[sodium arsenite results in increased abundance of Arsenic] which results in increased expression of IREB2 protein] (PMID 37879473)
- the compound inhibits the reaction [darolutamide results in decreased expression of KLK3 mRNA] (PMID 39309439)
- the compound inhibits the reaction [isobavachalcone results in increased activity of LDHA protein] (PMID 38581191)
- the compound inhibits the reaction [ochratoxin A results in increased expression of NCOA4 protein] (PMID 38896176)
- the compound inhibits the reaction [7,8-Dihydro-7,8-dihydroxybenzo(a)pyrene 9,10-oxide results in decreased expression of NFE2L2 protein] (PMID 36450496)
- the compound inhibits the reaction [sodium arsenite results in decreased expression of NFE2L2 protein] (PMID 39414034)
- the compound inhibits the reaction [ochratoxin A results in decreased expression of PRDX6 protein] (PMID 38896176)
- the compound inhibits the reaction [[Antimony Potassium Tartrate results in increased abundance of Antimony] which results in increased expression of PTGS2 protein] (PMID 39954839)
- the compound inhibits the reaction [bisphenol A results in increased expression of PTGS2 protein] (PMID 38103660, 38326183)
- the compound inhibits the reaction [[Polystyrenes results in increased abundance of Microplastics] which results in increased expression of PTGS2 mRNA] (PMID 39532264)
- the compound inhibits the reaction [[Polystyrenes results in increased abundance of Microplastics] which results in increased expression of PTGS2 protein] (PMID 39532264)
- the compound inhibits the reaction [sodium arsenite results in increased expression of PTGS2 protein] (PMID 32593899)
- the compound inhibits the reaction [arsenic disulfide results in decreased phosphorylation of RAF1 protein] (PMID 36321791)
- the compound inhibits the reaction [evodiamine results in increased expression of SEMA3A protein] (PMID 37611839)
- the compound inhibits the reaction [erastin results in increased expression of SESN2 protein] (PMID 31323261)
- the compound inhibits the reaction [ochratoxin A results in decreased expression of SIGMAR1 protein] (PMID 38896176)
- the compound inhibits the reaction [erastin results in increased expression of SIRT3 mRNA] (PMID 39291655)
- the compound inhibits the reaction [erastin results in increased expression of SIRT3 protein] (PMID 39291655)
- the compound inhibits the reaction [RSL3 compound results in increased expression of SIRT3 mRNA] (PMID 39291655)
- the compound inhibits the reaction [RSL3 compound results in increased expression of SIRT3 protein] (PMID 39291655)
- the compound affects the reaction [Valproic Acid results in decreased expression of SLC40A1 protein] (PMID 39147356)
- the compound inhibits the reaction [[sodium arsenite results in increased abundance of Arsenic] which results in decreased expression of SLC40A1 protein] (PMID 37879473)
- the compound affects the reaction [7,8-Dihydro-7,8-dihydroxybenzo(a)pyrene 9,10-oxide affects the expression of SLC7A11 protein] (PMID 36450496)
- the compound inhibits the reaction [1-nitropyrene results in decreased expression of SLC7A11 protein] (PMID 37993079)
- the compound inhibits the reaction [beta-lapachone results in decreased expression of SLC7A11 protein] (PMID 38218311)
- the compound inhibits the reaction [Firemaster BP-6 results in decreased expression of SLC7A11 protein] (PMID 39934342)
- the compound inhibits the reaction [isobavachalcone results in decreased expression of SLC7A11 mRNA] (PMID 38581191)
- the compound inhibits the reaction [lipopolysaccharide, E coli O55-B5 results in decreased expression of SLC7A11 protein] (PMID 38454815)
- the compound inhibits the reaction [Nanotubes, Carbon results in decreased expression of SLC7A11 protein] (PMID 39033796)
- the compound inhibits the reaction [ochratoxin A results in decreased expression of SLC7A11 protein] (PMID 38896176)
- the compound inhibits the reaction [Antimony results in decreased expression of SOD1 protein] (PMID 38097005)
- the compound inhibits the reaction [darolutamide results in decreased expression of SREBF1 mRNA] (PMID 39309439)
- the compound inhibits the reaction [darolutamide results in decreased expression of SREBF1 protein] (PMID 39309439)
- the compound affects the reaction [Valproic Acid results in increased expression of TFRC protein] (PMID 39147356)
- the compound inhibits the reaction [[Polystyrenes results in increased abundance of Microplastics] which results in increased expression of TGFB1 mRNA] (PMID 39532264)
- the compound inhibits the reaction [[Polystyrenes results in increased abundance of Microplastics] which results in increased expression of TNF mRNA] (PMID 39532264)
- the compound inhibits the reaction [sodium arsenite results in increased expression of TNF protein] (PMID 32593899)
- the compound inhibits the reaction [shogaol results in decreased expression of VIM protein] (PMID 36341865)

Effects on cell and tissue processes:
- the compound inhibits the reaction [1-nitropyrene results in decreased angiogenesis], in Trophoblasts, Cell Line, Transformed (PMID 37993079)
- the compound inhibits the reaction [1-nitropyrene results in decreased angiogenesis], in Placenta, Cell Line, Tumor (PMID 37993079)
- the compound inhibits the reaction [[1-nitropyrene results in decreased angiogenesis] which results in decreased tube formation], in Trophoblasts, Cell Line, Transformed (PMID 37993079)
- the compound inhibits the reaction [[1-nitropyrene results in decreased angiogenesis] which results in decreased tube formation], in Placenta, Cell Line, Tumor (PMID 37993079)
- the compound inhibits the reaction [25-hydroxycholesterol results in increased apoptotic process], in Trophoblasts, Cell Line, Transformed (PMID 39197811)
- the compound inhibits the reaction [[Antimony Potassium Tartrate results in increased abundance of Antimony] which results in increased apoptotic process], in PC12 Cells (PMID 39954839)
- the compound inhibits the reaction [erastin results in increased apoptotic process], in Lens, Crystalline, Epithelial Cells, Cell Line (PMID 37648051)
- the compound inhibits the reaction [juglone results in increased apoptotic process], in Pancreas, Cell Line, Tumor (PMID 32610056)
- the compound inhibits the reaction [Nanotubes, Carbon results in increased apoptotic process], in Lung, Cell Line, Tumor (PMID 39033796)
- the compound inhibits the reaction [RSL3 compound results in increased apoptotic process], in Kidney Tubules, Proximal, Cell Line, Transformed (PMID 30804470)
- the compound inhibits the reaction [[25-hydroxycholesterol results in increased autophagosome-lysosome fusion] which results in increased autolysosome], in Trophoblasts, Cell Line, Transformed (PMID 39197811)
- the compound inhibits the reaction [1-nitropyrene results in decreased cell chemotaxis], in Trophoblasts, Cell Line, Transformed (PMID 37993079)
- the compound inhibits the reaction [1-nitropyrene results in decreased cell chemotaxis], in Placenta, Cell Line, Tumor (PMID 37993079)
- the compound affects the reaction [[CYP2E1 protein affects the susceptibility to Ethanol] which affects cell death], in Hep G2 Cells (PMID 33017621)
- the compound analog inhibits the reaction [Auranofin results in increased cell death], in Tongue, Epithelial Cells, Cell Line, Tumor (PMID 38636790)
- the compound analog inhibits the reaction [Auranofin results in increased cell death], in Hypopharynx, Epithelial Cells, Cell Line, Tumor (PMID 38636790)
- the compound inhibits the reaction [RSL3 compound results in increased cell death], in Brain, Cell Line, Tumor (PMID 29938581)
- the compound inhibits the reaction [Trabectedin results in increased cell death], in A549 Cells (PMID 36396105)
- the compound inhibits the reaction [Hydrogen Peroxide promotes the reaction [[Paraquat co-treated with Maneb] results in decreased cell growth]], in Dopaminergic Neurons, Cell Line, Tumor (PMID 30797899)
- the compound inhibits the reaction [[Paraquat co-treated with Maneb] results in decreased cell growth], in Dopaminergic Neurons, Cell Line, Tumor (PMID 30797899)
- the compound inhibits the reaction [Tetradecanoylphorbol Acetate promotes the reaction [[Paraquat co-treated with Maneb] results in decreased cell growth]], in Dopaminergic Neurons, Cell Line, Tumor (PMID 30797899)
- the compound inhibits the reaction [Arsenic Trioxide promotes the reaction [[TVB-3664 co-treated with trametinib] results in decreased cell population proliferation]], in Melanocytes, Cell Line, Tumor (PMID 37072838)
- the compound inhibits the reaction [[fatostatin co-treated with Vemurafenib] results in decreased cell population proliferation], in Skin, Cell Line, Tumor (PMID 29950559)
- the compound inhibits the reaction [parthenolide results in decreased cell population proliferation], in Hep G2 Cells (PMID 36591540)
- the compound inhibits the reaction [Vemurafenib results in decreased cell population proliferation], in Skin, Cell Line, Tumor (PMID 29950559)
- the compound inhibits the reaction [Polymyxin B results in decreased cell redox homeostasis], in Kidney, Cell Line (PMID 37088170)
- the compound affects the reaction [KDM4A protein affects the reaction [[cobaltous chloride results in decreased abundance of Oxygen] inhibits the reaction [[erastin affects cellular iron ion homeostasis] which results in increased abundance of Iron]]], in Cervix Uteri, Cell Line, Tumor (PMID 38727079)
- the compound affects the reaction [KDM4A protein affects the reaction [[cobaltous chloride results in decreased abundance of Oxygen] inhibits the reaction [[erastin affects cellular iron ion homeostasis] which results in increased abundance of Iron]]], in HeLa Cells (PMID 38727079)
- the compound inhibits the reaction [[1-nitropyrene affects cellular iron ion homeostasis] which results in increased abundance of Iron], in Trophoblasts, Cell Line, Transformed (PMID 37993079)
- the compound inhibits the reaction [[1-nitropyrene affects cellular iron ion homeostasis] which results in increased abundance of Iron], in Placenta, Cell Line, Tumor (PMID 37993079)
- the compound inhibits the reaction [[25-hydroxycholesterol affects cellular iron ion homeostasis] which results in increased abundance of Iron], in Trophoblasts, Cell Line, Transformed, Intracellular Space (PMID 39197811)
- the compound inhibits the reaction [[[Antimony Potassium Tartrate results in increased abundance of Antimony] which affects cellular iron ion homeostasis] which results in increased abundance of Iron], in PC12 Cells (PMID 39954839)
- the compound inhibits the reaction [[arsenic disulfide affects cellular iron ion homeostasis] which results in increased abundance of Iron], in Lung, Cell Line, Tumor, Intracellular Space (PMID 36321791)
- the compound inhibits the reaction [[erastin affects cellular iron ion homeostasis] which results in increased abundance of Iron], in Lens, Crystalline, Epithelial Cells, Cell Line (PMID 37648051)
- the compound inhibits the reaction [[erastin affects cellular iron ion homeostasis] which results in increased abundance of Iron], in Lens, Crystalline, Epithelial Cells, Cell Line, Mitochondria (PMID 37648051)
- the compound inhibits the reaction [[erastin affects cellular iron ion homeostasis] which results in increased abundance of Iron], in Cervix Uteri, Cell Line, Tumor (PMID 38727079)
- the compound inhibits the reaction [[erastin affects cellular iron ion homeostasis] which results in increased abundance of Iron], in HeLa Cells (PMID 38727079)
- the compound inhibits the reaction [[eriodictyol affects cellular iron ion homeostasis] which results in increased abundance of Iron], in Ovary, Cell Line, Tumor, Mitochondria (PMID 37020356)
- the compound inhibits the reaction [[evodiamine affects cellular iron ion homeostasis] which results in increased abundance of Iron], in PC-3 Cells (PMID 37611839)
- the compound inhibits the reaction [[Firemaster BP-6 affects cellular iron ion homeostasis] which results in increased abundance of Iron], in Liver, Cell Line, Transformed (PMID 39934342)
- the compound inhibits the reaction [[lipopolysaccharide, E coli O55-B5 affects cellular iron ion homeostasis] which results in increased abundance of Iron], in Bronchi, Cell Line, Transformed (PMID 38454815)
- the compound inhibits the reaction [[Paraquat affects cellular iron ion homeostasis] which results in increased abundance of Iron], in A549 Cells (PMID 37507096)

Compound: ferrostatin-1 (MeSH C573944)
